One subsystem of Curated model of A. baumannii ATCC 19606 (BioModels MODEL2406250008), a genome-scale metabolic model of Acinetobacter baumannii ATCC 19606 = CIP 70.34 = JCM 6841: 19 reactions and 13 genes.

- Folate + 2 NADH + 2 H+ -> Tetrahydrofolate + 2 NAD+ in the cytoplasm. 5,6,7,8-Tetrahydrofolate:NAD+ oxidoreductase (EC 1.5.1.3), encoded by PROKKA_00670.
- Tetrahydrofolate + L-Serine + H2O <-> Glycine + 5,10-Methylenetetrahydrofolate in the cytoplasm. 5,10-Methylenetetrahydrofolate:glycine hydroxymethyltransferase (EC 2.1.2.1), encoded by PROKKA_02319.
- 5,10-Methylenetetrahydrofolate + NADP+ <-> 5,10-Methenyltetrahydrofolate + NADPH in the cytoplasm. 5,10-methylenetetrahydrofolate:NADP+ oxidoreductase (EC 1.5.1.5), encoded by PROKKA_01925.
- 5,10-Methenyltetrahydrofolate + H2O -> 10-Formyltetrahydrofolate + H+ in the cytoplasm. 5,10-Methenyltetrahydrofolate 5-hydrolase (decyclizing) (EC 3.5.4.9), encoded by PROKKA_01925.
- 10-Formyltetrahydrofolate + H2O -> Formate + Tetrahydrofolate in the cytoplasm. 10-Formyltetrahydrofolate amidohydrolase (EC 3.5.1.10), encoded by PROKKA_00676.
- L-Homocysteine + 5-Methyltetrahydrofolate <-> Tetrahydrofolate + L-Methionine in the cytoplasm. 5-Methyltetrahydrofolate:L-homocysteine S-methyltransferase (EC 2.1.1.13), encoded by PROKKA_00234.
- 1-(5'-Phosphoribosyl)-5-amino-4-imidazolecarboxamide + 10-Formyltetrahydrofolate <-> 1-(5'-Phosphoribosyl)-5-formamido-4-imidazolecarboxamide + Tetrahydrofolate in the cytoplasm. 10-Formyltetrahydrofolate:5'-phosphoribosyl-5-amino-4-imidazolecarboxamide formyltransferase (EC 2.1.2.3), encoded by PROKKA_02455.
- L-Methionyl-tRNA + 10-Formyltetrahydrofolate -> Tetrahydrofolate + N-Formylmethionyl-tRNA in the cytoplasm. 10-Formyltetrahydrofolate:L-methionyl-tRNA N-formyltransferase (EC 2.1.2.9), encoded by PROKKA_01353.
- 5'-Phosphoribosylglycinamide + 10-Formyltetrahydrofolate -> 5'-Phosphoribosyl-N-formylglycinamide + Tetrahydrofolate in the cytoplasm. 10-Formyltetrahydrofolate:5'-phosphoribosylglycinamide formyltransferase (EC 2.1.2.2), encoded by PROKKA_01997 or PROKKA_03202.
- ATP + H+ + Folinic acid <-> ADP + Orthophosphate + 5,10-Methenyltetrahydrofolate in the cytoplasm. 5-Formyltetrahydrofolate cyclo-ligase (ADP-forming) (EC 6.3.3.2), encoded by PROKKA_00295.
- 5'-Phosphoribosylglycinamide + 5,10-Methenyltetrahydrofolate + H2O -> 5'-Phosphoribosyl-N-formylglycinamide + Tetrahydrofolate in the cytoplasm. phosphoribosylglycinamide formyltransferase (EC 2.1.2.2), encoded by PROKKA_01997 or PROKKA_03202.
- 5,10-Methylenetetrahydrofolate + NADPH -> 5-Methyltetrahydrofolate + NADP+ in the cytoplasm. 5-methyltetrahydrofolate:NADP+ oxidoreductase (EC 1.5.1.20), encoded by PROKKA_02214 or PROKKA_02853.
- Dihydrofolate + dTMP <-> dUMP + 5,10-Methylenetetrahydrofolate in the cytoplasm. 5,10-Methylenetetrahydrofolate:dUMP C-methyltransferase (EC 2.1.1.45), encoded by PROKKA_00669.
- 5,10-Methylenetetrahydrofolate + FADH2 -> 5-Methyltetrahydrofolate + FAD in the cytoplasm. methylenetetrahydrofolate reductase (EC 1.5.1.20), encoded by PROKKA_02214 or PROKKA_02853.
- Folate + 2 NADPH + 2 H+ -> Tetrahydrofolate + 2 NADP+ in the cytoplasm. 5,6,7,8-Tetrahydrofolate:NADP+ oxidoreductase (EC 1.5.1.3), encoded by PROKKA_00670.
- Folate + NADH + H+ -> Dihydrofolate + NAD+ in the cytoplasm. dihydrofolate:NAD+ oxidoreductase (EC 1.5.1.3), encoded by PROKKA_00670.
- Dihydrofolate + NADH + H+ -> NAD+ + Tetrahydrofolate in the cytoplasm. 5,6,7,8-Tetrahydrofolate:NAD+ oxidoreductase (EC 1.5.1.3), encoded by PROKKA_00670.
- Dihydrofolate + NADPH + H+ -> NADP+ + Tetrahydrofolate in the cytoplasm. 5,6,7,8-Tetrahydrofolate:NADP+ oxidoreductase (EC 1.5.1.3), encoded by PROKKA_00670.
- Folate + NADPH + H+ -> Dihydrofolate + NADP+ in the cytoplasm. dihydrofolate:NADP+ oxidoreductase (EC 1.5.1.3), encoded by PROKKA_00670.

Genes: PROKKA_00670, PROKKA_00676, PROKKA_02319, PROKKA_00234, PROKKA_01925, PROKKA_02214, PROKKA_02853, PROKKA_00669, PROKKA_00295, PROKKA_01353, PROKKA_01997, PROKKA_03202, PROKKA_02455

Subsystem: One carbon pool by folate